1,3-propanediol biosynthesis (engineered) (MetaCyc pathway; reactions matched in BKMS-react)

- alkaline phosphatase (EC 3.1.3.1) [Homo sapiens ALPP, ALPI, ALPG, ALPL; Mus musculus Iap, Alpg, Alpl; Saccharomyces cerevisiae S288C PHO8; Escherichia coli K-12 phoA; Bacillus subtilis subsp. subtilis str. 168 phoB, phoA, phoD]; glucose-1-phosphatase (EC 3.1.3.10) [Escherichia coli K-12 agp, yihX]; acid phosphatase (EC 3.1.3.2) [Homo sapiens ACP7, ACP5, ACP1, ACP2, ACP3; Mus musculus Acp7, Acp5, Acp1, Acp2, Acp3; Saccharomyces cerevisiae S288C PHO3, PHO5, PHO11, PHO12, DIA3, LTP1; Escherichia coli K-12 aphA; Arabidopsis thaliana PAP10, PAP11, PAP12, PAP13, PAP15, PAP17, PAP18, PAP19, PAP20, PAP21, PAP22, PAP23]; glycerol-1-phosphatase (EC 3.1.3.21) [Homo sapiens PGP; Mus musculus Pgp; Saccharomyces cerevisiae S288C GPP1, GPP2; Arabidopsis thaliana GPP1, GPP2, SGPP]; sugar-phosphatase (EC 3.1.3.23) [Escherichia coli K-12 hxpA, hxpB, ybiV, yidA, yigL; Bacillus subtilis subsp. subtilis str. 168 araL]; sucrose-phosphate phosphatase (EC 3.1.3.24) [Arabidopsis thaliana SPP1, SPP2, SPP3A, SPP3B]; inositol-phosphate phosphatase (EC 3.1.3.25) [Homo sapiens IMPA1, IMPA2; Mus musculus Impa1, Impa2; Saccharomyces cerevisiae S288C INM1, INM2; Escherichia coli K-12 suhB; Arabidopsis thaliana HISN7, IMPL1, VTC4; Bacillus subtilis subsp. subtilis str. 168 suhB]; 4-phytase (EC 3.1.3.26); N-acylneuraminate-9-phosphatase (EC 3.1.3.29) [Homo sapiens NANP; Mus musculus Nanp]; phosphatidate phosphatase (EC 3.1.3.4) [Homo sapiens LPIN1, LPIN2, LPIN3, PLPP1, PLPP2, PLPP3, PLPP4, PLPP5; Mus musculus Lpin1, Lpin2, Lpin3, Plpp1, Plpp2, Plpp3, Plpp4, Plpp5; Saccharomyces cerevisiae S288C APP1, DPP1, LPP1, PAH1; Escherichia coli K-12 pgpB; Arabidopsis thaliana PAH1, PAH2]; 5'-nucleotidase (EC 3.1.3.5) [Homo sapiens NT5C1A, NT5C1B, NT5C3A, NT5C3B, NT5C2, NT5E, ACP3; Mus musculus Nt5c1a, Nt5c1b, Nt5c3a, Nt5c3b, Nt5c2, Nt5e, Acp3; Saccharomyces cerevisiae S288C SMN1; Escherichia coli K-12 nagD, surE, ushA, yjjG, yrfG; Bacillus subtilis subsp. subtilis str. 168 yfkN, suhB, yutF]; sugar-terminal-phosphatase (EC 3.1.3.58); 3-phytase (EC 3.1.3.8) [Bacillus subtilis subsp. subtilis str. 168 phy]; glycerophosphocholine cholinephosphodiesterase (EC 3.1.4.38) [Homo sapiens ENPP6; Mus musculus Enpp6]: glycerol 1-phosphate + H2O = glycerol + phosphate
   note: natural substrates
   ids: KEGG R00841,R07298,R08658; MetaCyc GLYCEROL-1-PHOSPHATASE-RXN,RXN-14964,RXN-14965; SABIO-RK 1182,12405,8749; BRENDA BR10680,BS398915,BS447378
- maltose epimerase (EC 5.1.3.21); Aldose 1-epimerase (EC 5.1.3.3) [Homo sapiens GALM; Mus musculus Galm; Saccharomyces cerevisiae S288C GAL10; Escherichia coli K-12 galM; Bacillus subtilis subsp. subtilis str. 168 galM]; no enzyme assigned: alpha-D-glucose = beta-D-glucose
   note: natural substrates
   ids: KEGG R01602; MetaCyc ALDOSE-1-EPIMERASE-RXN,RXN-14352,RXN0-7077,TRANS-RXN0-574,TRANS-RXN66-1155; SABIO-RK 1750; BRENDA BR197
- glucokinase (EC 2.7.1.2) [Saccharomyces cerevisiae S288C EMI2, GLK1; Escherichia coli K-12 glk; Bacillus subtilis subsp. subtilis str. 168 glcK]; fructokinase (EC 2.7.1.4) [Escherichia coli K-12 mak; Arabidopsis thaliana At2g31390, At1g06030, At1g06020, At3g59480, At4g10260, At1g66430, At5g51830, At1g50390; Bacillus subtilis subsp. subtilis str. 168 gmuE]; allose kinase (EC 2.7.1.55) [Escherichia coli K-12 alsK]; N-acetylglucosamine kinase (EC 2.7.1.59) [Homo sapiens NAGK; Mus musculus Nagk; Saccharomyces cerevisiae S288C NGK1; Escherichia coli K-12 nagK]; N-acylmannosamine kinase (EC 2.7.1.60) [Homo sapiens GNE, NAGK; Mus musculus Gne, Nagk; Escherichia coli K-12 nanK]; glucose-6-phosphatase (EC 3.1.3.9) [Homo sapiens G6PC1, G6PC2, G6PC3; Mus musculus G6pc1, G6pc2, G6pc3]; hexokinase (EC 2.7.1.1) [Homo sapiens HKDC1, HK1, HK2, HK3, GCK; Mus musculus Hkdc1, Hk1, Hk2, Hk3, Gck; Saccharomyces cerevisiae S288C HXK1, HXK2; Arabidopsis thaliana HXK1, HXK2, HXK3, At3g20040, At1g47840, At4g37840]: ATP + alpha-D-glucose = ADP + D-glucose 6-phosphate
   note: natural substrates
   ids: KEGG R00299; MetaCyc GLUCOKIN-RXN; SABIO-RK 6915,793,9175; BRENDA BR47759,BS452237
- alcohol dehydrogenase (EC 1.1.1.1) [Homo sapiens ADH1A, ADH1B, ADH1C, ADH6, ADH7, ADH5; Mus musculus Adh1, Adh7, Adh5; Saccharomyces cerevisiae S288C ADH1, ADH2, ADH3, ADH4, ADH5, SFA1; Escherichia coli K-12 yiaY, adhE, adhP, eutG, frmA; Arabidopsis thaliana ADH1, At1g22430, At1g22440, At1g32780, At1g64710, At4g22110, At5g24760, At5g42250, ADH2]; sn-glycerol-1-phosphate dehydrogenase (EC 1.1.1.261) [Bacillus subtilis subsp. subtilis str. 168 egsA]; glycerol-3-phosphate dehydrogenase (NAD+) (EC 1.1.1.8) [Homo sapiens GPD1L, GPD1; Mus musculus Gpd1l, Gpd1; Saccharomyces cerevisiae S288C GPD1, GPD2; Arabidopsis thaliana DHAPRD, GLY1, At3g07690, GPDHC1]; glycerol-3-phosphate dehydrogenase [NAD(P)+] (EC 1.1.1.94) [Escherichia coli K-12 gpsA; Bacillus subtilis subsp. subtilis str. 168 gpsA]; glycerol-3-phosphate dehydrogenase (EC 1.1.5.3) [Homo sapiens GPD2; Mus musculus Gpd2; Saccharomyces cerevisiae S288C GUT2; Escherichia coli K-12 glpA, glpB, glpD; Arabidopsis thaliana SDP6; Bacillus subtilis subsp. subtilis str. 168 glpD]: sn-glycerol 1-phosphate + NAD+ = glycerone phosphate + NADH + H+
   note: NADP+ (ec 1.1.1.94, see R00844); see R05680 (NADPH); natural substrates
   ids: KEGG R00842,R05679; MetaCyc 1.1.1.261-RXN_WOP,1.1.1.8-RXN,GLYC3PDEHYDROGBIOSYN-RXN_WOP; SABIO-RK 1183,5275; BRENDA BR22612_WOP,BR29339,BS373321
- glucose-6-phosphate isomerase (EC 5.3.1.9) [Homo sapiens GPI; Mus musculus Gpi; Saccharomyces cerevisiae S288C PGI1; Escherichia coli K-12 pgi; Arabidopsis thaliana PGI1, PGIC; Bacillus subtilis subsp. subtilis str. 168 pgi]: alpha-D-glucose 6-phosphate = beta-D-fructofuranose 6-phosphate
   note: reversible; natural substrates
   ids: KEGG R02740; MetaCyc PGLUCISOM-RXN; BRENDA BR240
- fructose-bisphosphate aldolase (EC 4.1.2.13) [Homo sapiens ALDOA, ALDOB, ALDOC; Mus musculus Aldoa, Aldob, Aldoc; Saccharomyces cerevisiae S288C FBA1; Escherichia coli K-12 fbaB, fbaA; Arabidopsis thaliana FBA4, FBA5, FBA6, FBA7, FBA8, FBA1, FBA2, FBA3; Bacillus subtilis subsp. subtilis str. 168 fbaA]; tagatose-bisphosphate aldolase (EC 4.1.2.40) [Escherichia coli K-12 gatY, kbaY]: D-fructose 1,6-bisphosphate = glycerone phosphate + D-glyceraldehyde 3-phosphate
   note: natural substrates
   ids: KEGG R01068,R01070; MetaCyc F16ALDOLASE-RXN; SABIO-RK 1338,3; BRENDA BR344,BS398846
- propanediol dehydratase (EC 4.2.1.28); glycerol dehydratase (EC 4.2.1.30): glycerol = 3-hydroxypropanal + H2O
   note: natural substrates
   ids: KEGG R01047; MetaCyc GLYCEROL-DEHYDRATASE-RXN; BRENDA BR3393
- 6-phosphofructo-2-kinase (EC 2.7.1.105) [Homo sapiens PFKFB1, PFKFB2, PFKFB3, PFKFB4; Mus musculus Pfkfb1, Pfkfb2, Pfkfb4; Saccharomyces cerevisiae S288C PFK26, PFK27, YLR345W; Arabidopsis thaliana FKFBP]; 6-phosphofructokinase (EC 2.7.1.11) [Homo sapiens PFKL, PFKM, PFKP; Mus musculus Pfkl, Pfkm, Pfkp; Saccharomyces cerevisiae S288C PFK1, PFK2; Escherichia coli K-12 pfkA, pfkB; Arabidopsis thaliana PFK1, PFK2, PFK3, PFK4, PFK5, PFK6, PFK7; Bacillus subtilis subsp. subtilis str. 168 pfkA]; tagatose-6-phosphate kinase (EC 2.7.1.144); ADP-specific phosphofructokinase (EC 2.7.1.146): ATP + beta-D-fructofuranose 6-phosphate = ADP + beta-D-fructofuranose 1,6-bisphosphate
   note: natural substrates
   ids: KEGG R00756,R04779; MetaCyc 6PFRUCTPHOS-RXN; SABIO-RK 1113,12923,2; BRENDA BR47724,BS357047
-  (EC 1.1.1); 1,3-propanediol dehydrogenase (EC 1.1.1.202); alcohol dehydrogenase [NAD(P)+] (EC 1.1.1.71) [Homo sapiens CBR1; Mus musculus Cbr1]: 3-hydroxypropanal + NADPH + H+ = propane-1,3-diol + NADP+
   note: natural substrates
   ids: MetaCyc RXN0-6487; BRENDA BS403731
Gene names in square brackets are Swiss-Prot proteins with that EC number.